Potential Role of Sildenafil in Cancer Management through EPR Augmentation
The Potential Role of Sildenafil in Cancer Management through EPR Augmentation. Mohamed Haider, et al. J Pers Med. 2021 Jun;11(6):585. PMC8234771, F1

NO/sGC/cGMP pathway and sildenafil mechanism of action in erectile tissues and chemical structure of sildenafil.
